iUMNK88_1353: Extracellular exchange
Organism: Escherichia coli UMNK88
384 reactions.

Boundary reactions, extracellular space, leaves the system: L-Asparagine; Arsenite; L-Aspartate; Biotin; Butanesulfonate; L-Arginine; Butyrate (n-C4:0); L-Ascorbate; Cobinamide; Cadmium; Cys Gly; Choline; N,N'-diacetylchitobiose; Citrate; Chloramphenicol; D-Galactarate; CMP; D-Galactonate; L-Galactonate; Galactitol; D-Galacturonate; D-Glucosamine; D-Glucosamine 6-phosphate; Gamma-butyrobetaine; GDP; D-Gluconate; D-Glucarate; Core oligosaccharide lipid A; Core oligosaccharide lipid A diphosphate; Coprogen; Coprogen unloaded (no Fe(III)); L-Carnitine; D-Carnitine; Cytosine; Cu+; D-Glucuronate; D-Glucuronate 1-phosphate; L-Glutamine; L-Glutamate; Hydrogen cyanide; Cyanate; Glycine; (R)-Propane-1,2-diol; D-Glyceraldehyde; Glycine betaine; D-Cysteine; L-Cysteine; Cytidine; Deoxyadenosine; Glycerol; (S)-Propane-1,2-diol; (R)-Glycerate; DAMP; Decanoate (n-C10:0); Glycerol 2-phosphate; 1,4-alpha-D-glucan; Glycerol 3-phosphate; Glycolate; GMP; Guanosine; DCMP; Deoxycytidine; Dodecanoate (n-C12:0); DGMP; Deoxyguanosine; Oxidized glutathione; Reduced glutathione; 1,5-Diaminopentane; GTP; Guanine; Dihydroxyacetone; DIMP C10H12N4O7P; Deoxyinosine; Hydrogen; Dimethyl sulfide; Dimethyl sulfoxide; 2',3'-Cyclic AMP; Hydrogen peroxide; Hydrogen sulfide; Dopamine; Doxorubicin; Hepta-acylated core oligosaccharide lipid A (E. coli); DTMP; Hepta-acylated KDO(2)-lipid (A); DUMP; 2',3'-Cyclic CMP; Deoxyuridine; Hexadecanoate (n-C16:0); Hexadecenoate (n-C16:1); (enterobacterial common antigen)x4 core oligosaccharide lipid A; 2',3'-Cyclic GMP; Mercury charged 2; Phosphoethanolamine KDO(2)-lipid (A); Enterochelin; Ethanolamine; Ethanesulfonate; L-Histidine; L-Homoserine; Hexanoate (n-C6:0); Hypoxanthine; 2',3'-Cyclic UMP; Ethanol; D-Fructose 6-phosphate; Formaldehyde; L-Idonate; 2,3-diaminopropionate; L-Isoleucine; IMP; Indole; Fe(III)dicitrate; Ferric 2,3-dihydroxybenzoylserine; Myo-Inositol; Inosine; Meso-2,6-Diaminoheptanedioate; Isethionic acid; Fe(III)hydroxamate; Fe(III)hydoxamate, unloaded; Ferrichrome; KDO(2)-lipid IV(A); D-Lactate; Ferrichrome minus Fe(III); 2-Dehydro-3-deoxy-D-gluconate; Fe-enterobactin; Generic ferrioxamine-Fe-III; L-Lactate; Lactose; Ferroxamine minus Fe(3); Formate; D-Fructose; L-Leucine; KDO(2)-lipid (A); Cold adapted KDO(2)-lipid (A); Lipoate; Fructoselysine; L-Lysine; 3,4-Dihydroxyphenylacetaldehyde; L-Lyxose; D-Malate; D-Fructuronate; L-Fucose; Fumarate; L-Malate; Maltose; Fusidic acid; 3 AMP; D-Glucose 1-phosphate; Maltohexaose; Maltopentaose; Sn-Glycero-3-phosphocholine; 3 CMP.

Boundary reactions, extracellular space, leaves the system: Sn-Glycero-3-phosphoethanolamine; Maltotriose; Glycerophosphoglycerol; Maltotetraose; Guanosine 3 phosphate; D-Mannose; Sn-Glycero-3-phospho-1-inositol; Glycerophosphoserine; D-Mannose 6-phosphate; D-Glucose 6-phosphate; D-Galactose; 2(alpha-D-Mannosyl)-D-glycerate; 3-hydroxycinnamic acid; Melibiose; Methanol; D-Methionine; L-Methionine; L-methionine-R-sulfoxide; Beta D-Galactose; Alpha-D-Galactose 1-phosphate; S-Methyl-L-methionine; L-Methionine Sulfoxide; Minocycline; 3-Hydroxypropanoate; Myo-Inositol hexakisphosphate; D-Mannitol; Methanesulfonate; 3-(3-hydroxy-phenyl)propionate; Nitrous oxide; 3 UMP; Nicotinate; UDP-N-acetyl-D-glucosamine; UDP-N-acetyl-D-galactosamine; UDPglucose; UDPgalactose; NMN; 4-Aminobutanoate; Nitric oxide; UDP-D-glucuronate; UMP; Nitrite; 4-Hydroxyphenylacetaldehyde; Nitrate; Uracil; Urea; Novobiocin; (O16 antigen)x4 core oligosaccharide lipid A; Uridine; L-Valine; Xanthine; Xanthosine 5'-phosphate; Xanthosine; Superoxide anion; D-Xylose; Octadecanoate (n-C18:0); 5-Dehydro-D-gluconate; Octadecenoate (n-C18:1); Octanoate (n-C8:0); L-Xylulose; Ornithine; Orotate; 5-Methylthio-D-ribose; Phenylacetaldehyde; Phenethylamine; L-Phenylalanine; L-alanine-D-glutamate; Protoheme; L-alanine-D-glutamate-meso-2,6-diaminoheptanedioate; (R)-Pantothenate; Propionate (n-C3:0); Propanal; Phenylpropanoate; L-alanine-D-glutamate-meso-2,6-diaminoheptanedioate-D-alanine; Phosphonate; L-Proline; L-Prolinylglycine; Psicoselysine; L-alanine-L-glutamate; O-Phospho-L-serine; Putrescine; Acetate; Pyridoxamine; Pyridoxal; Acetoacetate; Pyridoxine; Pyruvate; Quinate; Alpha-D-Ribose 5-phosphate; Rifampin; D-Ribose; Acetaldehyde; L-Rhamnose; D-Sorbitol; N-Acetyl-D-galactosamine; D-Serine; L-Serine; N-Acetyl-D-galactosamine 1-phosphate; Shikimate; N-Acetyl-D-glucosamine; Sulfur dioxide; Sulfite; N-Acetyl-D-glucosamine 1-phosphate; Spermidine; Succinate; N-Acetyl-D-mannosamine; Sucrose; Sulfoacetate; D-tartrate; L-tartrate; Taurine; Thiocyanate; Thiamin; N-Acetylmuramate; L-Threonine; L-Threonine O-3-phosphate; Thymine; Thymidine; N-Acetylneuraminate; 4-Amino-4-deoxy-L-arabinose modified core oligosaccharide lipid A; Trimethylamine; Trimethylamine N-oxide; Trehalose; L-Tryptophan; Thiosulfate; Tetradecanoate (n-C14:0); Tetradecenoate (n-C14:1); Tetracycline; O-Acetyl-L-serine; Tyramine; L-Tyrosine; Phosphotyrosine; Adenine; Adenosine; Adenosylcobalamin; Silver; Agmatine; 2-Oxoglutarate; Beta-Alanine; D-Alanine; L-Alanine; D-Alanyl-D-alanine; D-Allose; Allantoin; AMP; N-Acetyl-D-glucosamine(anhydrous)N-Acetylmuramic acid; L-Arabinose; Arbutin; Aerobactin minus Fe3; Aerobactin; 4-Hydroxyphenylacetate.

Boundary reactions, extracellular space, leaves the system: 4-Aminobenzoate; Formamide; Membrane LPS mixture; Cis-Aconitate; Salmochelin-SX; 2-Aminoethylphosphonate; Isocitrate; O-antigen-x20-core-oligosaccharide-lipid-A; Residual-atoms-of-reaction-DMBZIDSYN; Ferrioxamine-G-fe; Salmochelin-S2; Tricarballylate; Ferrioxamine-B; N Ribosylnicotinamide; Aminoimidazole-riboside; 1-deoxy-D-xylulose; Trithionate; 3-Phospho-D-glycerate; 4-Hydroxy-L-threonine; Benzoate; Undecaprenyl diphosphate galactose-rhamnose-mannose-abequose; Cellobiose; Ferrioxamine-E; 1,3-Propanediol; D-Arabitol; Undecaprenyl diphosphate galactose-rhamnose-mannose-abequose-acetyl; L-gulonate; Phosphoenolpyruvate; Ferrioxamine-G; Ribitol; 3 Nitrotyramine; 2-3-dihydroxybenzoylserine trimer; Tetrathionate; Diacetyl C4H6O2; 6 Aminopenicillanic acid; R R 2 3 Butanediol C4H10O2; Penicillin G; Phenylacetic acid; Salmochelin-S4; Iron; KO-KDO-LIPID A; Salicin; D Galactosamine; Raffinose; 3 Hydroxyphenylacetic acid; 4 Hydroxyphenylacetic acid; O6 antigen x4 core oligosaccharide lipid A; D Arabinose; D-Tagatose; Oxaloacetate; Salmochelin-S2-Fe-III; Ferrioxamine-E-fe; L Cystine; 2-3-dihydroxybenzoylserine trimer-Fe-III; Deoxyribose; Ferrioxamine-B-fe; Salmochelin-S4-Fe-III; D-Glycerate 2-phosphate.

Boundary reactions, extracellular space, both ways: Calcium; Cob(I)alamin; Chloride; CO2; Co2+; D-Glucose; Copper; H+; H2O; Fe2+; Iron (Fe3+); Potassium; Magnesium; Manganese; Molybdate; Sodium; Ammonium; Nickel; O2; Zinc; Phosphate; Selenate; Selenite; Sulfate; Tungstate.

Boundary reactions, extracellular space, closed by default: Chitobiose.